Organism: Clostridium botulinum (strain Eklund 17B / Type B)

Sub-pathway: AMP from ADP
Step 1 of 1: Adenylate kinase, gene adk (CLL_A0259), UniProt B2TIJ6, EC 2.7.4.3
  AMP + ATP = 2 ADP [RHEA:12973]
  Location: Cytoplasm
  Evidence for the pathway: by sequence model

Sub-pathway: AMP from adenine
Step 1 of 1: Adenine phosphoribosyltransferase, gene apt (CLL_A1030), UniProt B2TMZ9, EC 2.4.2.7
  AMP + diphosphate = 5-phospho-alpha-D-ribose 1-diphosphate + adenine [RHEA:16609]
  Location: Cytoplasm
  Evidence for the pathway: by sequence model

Pathway: AMP biosynthesis via salvage pathway (purine metabolism) in Clostridium botulinum (strain Eklund 17B / Type B).
